MNXR168559: reaction in the MetaNetX namespace

Reaction: a 1-O-alkyl-2-acyl-sn-glycero-3-phosphocholine (MNXM1105953) + a 1-O-(1Z-alkenyl)-sn-glycero-3-phosphoethanolamine (MNXM1107282) = a 1-O-(1Z-alkenyl)-2-acyl-sn-glycero-3-phosphoethanolamine (MNXM1516) + a 1-O-alkyl-sn-glycero-3-phosphocholine (MNXM727572)
Not balanced or not checked.
Compounds:
- a 1-O-alkyl-2-acyl-sn-glycero-3-phosphocholine (MNXM1105953; chebi:36702), C9H18NO7P*2, charge 0, SMILES [*]OC[C@H](COP(=O)([O-])OCC[N+](C)(C)C)OC([*])=O
- a 1-O-(1Z-alkenyl)-sn-glycero-3-phosphoethanolamine (MNXM1107282; chebi:77288), C7H15NO6P*, charge 0, SMILES [*]/C=C\OC[C@@H](O)COP(=O)([O-])OCC[NH3+]
- a 1-O-(1Z-alkenyl)-2-acyl-sn-glycero-3-phosphoethanolamine (MNXM1516; chebi:77290), C8H14NO7P*2, charge 0, SMILES [*]/C=C\OC[C@H](COP(=O)([O-])OCC[NH3+])OC([*])=O
- a 1-O-alkyl-sn-glycero-3-phosphocholine (MNXM727572; chebi:30909), C8H19NO6P*, charge 0, SMILES [*]OC[C@@H](O)COP(=O)([O-])OCC[N+](C)(C)C

The same reaction in each source database:
- Rhea 44684: a 1-O-alkyl-2-acyl-sn-glycero-3-phosphocholine + a 1-O-(1Z-alkenyl)-sn-glycero-3-phosphoethanolamine = a 1-O-(1Z-alkenyl)-2-acyl-sn-glycero-3-phosphoethanolamine + a 1-O-alkyl-sn-glycero-3-phosphocholine
